Curated chemical-gene interactions, Comparative Toxicogenomics Database (part 13 of 28)
Organism: Homo sapiens

- [the compound Chloride results in increased abundance of the compound] which results in decreased expression of LY86 mRNA (PMID 35301059)
- [the compound Chloride results in increased abundance of the compound] which results in decreased expression of LYAR mRNA (PMID 35301059)
- [the compound Chloride results in increased abundance of the compound] which results in decreased expression of LYZ mRNA (PMID 36602393)
- [the compound Chloride results in increased abundance of the compound] which results in decreased expression of MAB21L3 mRNA (PMID 35301059)
- 2-bromopalmitate inhibits the reaction [[the compound Chloride results in increased abundance of the compound] which results in increased palmitoylation of MAB21L4 protein] (PMID 38195004)
- [the compound Chloride results in increased abundance of the compound] which results in increased palmitoylation of MAB21L4 protein (PMID 38195004)
- [the compound Chloride results in increased abundance of the compound] which results in decreased expression of MAFIP mRNA (PMID 35301059)
- [the compound Chloride results in increased abundance of the compound] which results in increased expression of MAFK mRNA (PMID 35301059)
- [the compound Chloride results in increased abundance of the compound] which results in decreased expression of MAG mRNA (PMID 35301059)
- [the compound Chloride results in increased abundance of the compound] which results in increased expression of MAGEA1 mRNA (PMID 35301059)
- [the compound Chloride results in increased abundance of the compound] which results in increased expression of MAGED2 mRNA (PMID 35301059)
- [the compound Chloride results in increased abundance of the compound] which results in decreased expression of MAGEE2 mRNA (PMID 35301059)
- [the compound Chloride results in increased abundance of the compound] which results in increased expression of MAGT1 mRNA (PMID 35301059)
- [the compound Chloride results in increased abundance of the compound] which results in decreased expression of MALT1-AS1 mRNA (PMID 35301059)
- [the compound Chloride results in increased abundance of the compound] which results in decreased expression of MAML1 mRNA (PMID 35301059)
- [the compound Chloride results in increased abundance of the compound] which results in decreased expression of MAML2 mRNA (PMID 35301059)
- [the compound Chloride results in increased abundance of the compound] which results in decreased expression of MAMLD1 mRNA (PMID 35301059)
- [the compound Chloride results in increased abundance of the compound] which results in increased expression of MAN1B1 mRNA (PMID 35301059)
- [the compound Chloride results in increased abundance of the compound] which results in decreased expression of MAN1B1-DT mRNA (PMID 35301059)
- [the compound Chloride results in increased abundance of the compound] which results in decreased expression of MAN2A2 mRNA (PMID 35301059)
- [the compound Chloride results in increased abundance of the compound] which results in increased expression of MANF mRNA (PMID 35301059)
- [the compound Chloride results in increased abundance of the compound] which results in decreased expression of MANSC1 mRNA (PMID 35301059)
- [the compound Chloride results in increased abundance of the compound] which results in increased expression of MAOA mRNA (PMID 35301059)
- 2-(5-benzo(1,3)dioxol-5-yl-2-tert-butyl-3H-imidazol-4-yl)-6-methylpyridine hydrochloride inhibits the reaction [[the compound Chloride results in increased abundance of the compound] which results in increased phosphorylation of MAP1LC3B protein] (PMID 30804470)
- 4-(5-benzo(1,3)dioxol-5-yl-4-pyridin-2-yl-1H-imidazol-2-yl)benzamide inhibits the reaction [[the compound Chloride results in increased abundance of the compound] which results in increased phosphorylation of MAP1LC3B protein] (PMID 30804470)
- Acetylcysteine inhibits the reaction [[the compound Chloride results in increased abundance of the compound] which results in increased metabolism of MAP1LC3B protein] (PMID 31319114)
- [the compound Chloride results in increased abundance of the compound] which results in increased metabolism of MAP1LC3B protein (PMID 31319114)
- [the compound Chloride results in increased abundance of the compound] which results in increased phosphorylation of MAP1LC3B protein (PMID 30804470)
- NUPR1 protein affects the reaction [[the compound Chloride results in increased abundance of the compound] which results in increased metabolism of MAP1LC3B protein] (PMID 31319114)
- [the compound Chloride results in increased abundance of the compound] which results in increased expression of MAP1S mRNA (PMID 35301059)
- MAP2K1 protein affects the reaction [the compound results in increased expression of PLAUR mRNA] (PMID 25069788)
- Asian ginseng inhibits the reaction [[cadmium sulfate results in increased abundance of the compound] which results in increased phosphorylation of MAP2K4 protein] (PMID 36090678)
- [cadmium sulfate results in increased abundance of the compound] which results in increased phosphorylation of MAP2K4 protein (PMID 36090678)
- [the compound Chloride results in increased abundance of the compound] which results in increased expression of MAP4 mRNA (PMID 35301059)
- [the compound Chloride results in increased abundance of the compound] which results in decreased expression of MAP4K2 mRNA (PMID 35301059)
- [the compound Chloride results in increased abundance of the compound] which results in decreased expression of MAP4K3 mRNA (PMID 35301059)
- [the compound Chloride results in increased abundance of the compound] which results in decreased expression of MAP4K5 mRNA (PMID 35301059)
- 2-(2-amino-3-methoxyphenyl)-4H-1-benzopyran-4-one inhibits the reaction [[the compound Chloride results in increased abundance of the compound] which results in increased phosphorylation of MAPK1 protein] (PMID 33818655)
- 2-(2-chloro-4-iodophenylamino)-N-cyclopropylmethoxy-3,4-difluoro-5-bromobenzamide inhibits the reaction [the compound results in increased phosphorylation of MAPK1 protein] (PMID 26006730)
- 2-(5-benzo(1,3)dioxol-5-yl-2-tert-butyl-3H-imidazol-4-yl)-6-methylpyridine hydrochloride inhibits the reaction [[the compound Chloride results in increased abundance of the compound] which results in increased phosphorylation of MAPK1 protein] (PMID 30804470)
- 4-(5-benzo(1,3)dioxol-5-yl-4-pyridin-2-yl-1H-imidazol-2-yl)benzamide inhibits the reaction [[the compound Chloride results in increased abundance of the compound] which results in increased phosphorylation of MAPK1 protein] (PMID 30804470)
- 4-(6-bromo-1,3-benzodioxol-5-yl)-3a,4,5,9b-3H-cyclopenta(c)quinoline inhibits the reaction [[the compound Chloride results in increased abundance of the compound] which results in increased phosphorylation of MAPK1 protein] (PMID 31468104)
- acetovanillone inhibits the reaction [the compound results in increased phosphorylation of MAPK1 protein] (PMID 26514923)
- Acetylcysteine affects the reaction [[the compound Chloride results in increased abundance of the compound] which results in increased phosphorylation of MAPK1 protein] (PMID 31860779)
- Acetylcysteine inhibits the reaction [[the compound Chloride results in increased abundance of the compound] which results in increased phosphorylation of MAPK1 protein] (PMID 34510229)
- Acetylcysteine inhibits the reaction [the compound results in increased phosphorylation of MAPK1 protein] (PMID 26514923)
- Asian ginseng inhibits the reaction [[cadmium sulfate results in increased abundance of the compound] which results in increased phosphorylation of MAPK1 protein] (PMID 36090678)
- Buthionine Sulfoximine promotes the reaction [[the compound Chloride results in increased abundance of the compound] which results in increased phosphorylation of MAPK1 protein] (PMID 31860779)
- [[the compound Chloride results in increased abundance of the compound] which co-treated with fenvalerate] results in increased phosphorylation of MAPK1 protein (PMID 28949029)
- [the compound Chloride results in increased abundance of the compound] which results in increased expression of MAPK1 mRNA (PMID 35301059)
- [the compound Chloride results in increased abundance of the compound] which results in increased phosphorylation of MAPK1 protein (PMID 30804470, 31468104, 31860779)
- the compound results in increased phosphorylation of and results in increased activity of MAPK1 protein (PMID 24824807)
- [cadmium sulfate results in increased abundance of the compound] which results in increased phosphorylation of MAPK1 protein (PMID 36090678)
- diacetyldichlorofluorescein inhibits the reaction [the compound results in increased phosphorylation of MAPK1 protein] (PMID 16959797)
- diphenyleneiodonium inhibits the reaction [the compound results in increased phosphorylation of MAPK1 protein] (PMID 26514923)
- Fulvestrant inhibits the reaction [the compound results in increased phosphorylation of MAPK1 protein] (PMID 17125913, 26006730)
- Levofloxacin inhibits the reaction [the compound results in increased phosphorylation of MAPK1 protein] (PMID 39808652)
- Manganese inhibits the reaction [the compound results in increased phosphorylation of MAPK1 protein] (PMID 17055454)
- Moxifloxacin inhibits the reaction [the compound results in increased phosphorylation of MAPK1 protein] (PMID 39808652)
- RTKI cpd inhibits the reaction [the compound results in increased activity of MAPK1 protein] (PMID 25343777)
- RTKI cpd inhibits the reaction [the compound results in increased phosphorylation of MAPK1 protein] (PMID 26006730, 26514923)
- [SLC39A8 protein polymorphism affects the uptake of the compound] which affects the phosphorylation of MAPK1 protein (PMID 26102734)
- U 0126 inhibits the reaction [[the compound Chloride results in increased abundance of the compound] which results in increased phosphorylation of MAPK1 protein] (PMID 31860779)
- U 0126 inhibits the reaction [the compound results in increased phosphorylation of MAPK1 protein] (PMID 20232314, 20868229)
- Selenium inhibits the reaction [the compound results in increased expression of MAPK10 mRNA] (PMID 34773240)
- [the compound Chloride results in increased abundance of the compound] which results in increased expression of MAPK14 mRNA (PMID 35301059)
- SB 203580 inhibits the reaction [the compound results in increased phosphorylation of MAPK14 protein] (PMID 20232314)
- [the compound Chloride results in increased abundance of the compound] which results in decreased expression of MAPK1IP1L mRNA (PMID 35301059)
- 2-(2-amino-3-methoxyphenyl)-4H-1-benzopyran-4-one inhibits the reaction [[the compound Chloride results in increased abundance of the compound] which results in increased phosphorylation of MAPK3 protein] (PMID 33818655)
- 2-(2-chloro-4-iodophenylamino)-N-cyclopropylmethoxy-3,4-difluoro-5-bromobenzamide inhibits the reaction [the compound results in increased phosphorylation of MAPK3 protein] (PMID 26006730)
- 2-(5-benzo(1,3)dioxol-5-yl-2-tert-butyl-3H-imidazol-4-yl)-6-methylpyridine hydrochloride inhibits the reaction [[the compound Chloride results in increased abundance of the compound] which results in increased phosphorylation of MAPK3 protein] (PMID 30804470)
- 4-(5-benzo(1,3)dioxol-5-yl-4-pyridin-2-yl-1H-imidazol-2-yl)benzamide inhibits the reaction [[the compound Chloride results in increased abundance of the compound] which results in increased phosphorylation of MAPK3 protein] (PMID 30804470)
- 4-(6-bromo-1,3-benzodioxol-5-yl)-3a,4,5,9b-3H-cyclopenta(c)quinoline inhibits the reaction [[the compound Chloride results in increased abundance of the compound] which results in increased phosphorylation of MAPK3 protein] (PMID 31468104)
- acetovanillone inhibits the reaction [the compound results in increased phosphorylation of MAPK3 protein] (PMID 26514923)
- Acetylcysteine affects the reaction [[the compound Chloride results in increased abundance of the compound] which results in increased phosphorylation of MAPK3 protein] (PMID 31860779)
- Acetylcysteine inhibits the reaction [[the compound Chloride results in increased abundance of the compound] which results in increased phosphorylation of MAPK3 protein] (PMID 34510229)
- Acetylcysteine inhibits the reaction [the compound results in increased phosphorylation of MAPK3 protein] (PMID 26514923)
- Asian ginseng inhibits the reaction [[cadmium sulfate results in increased abundance of the compound] which results in increased phosphorylation of MAPK3 protein] (PMID 36090678)
- Buthionine Sulfoximine promotes the reaction [[the compound Chloride results in increased abundance of the compound] which results in increased phosphorylation of MAPK3 protein] (PMID 31860779)
- [[the compound Chloride results in increased abundance of the compound] which co-treated with fenvalerate] results in increased phosphorylation of MAPK3 protein (PMID 28949029)
- [the compound Chloride results in increased abundance of the compound] which results in increased phosphorylation of MAPK3 protein (PMID 30804470, 31468104, 31860779)
- the compound results in increased phosphorylation of and results in increased activity of MAPK3 protein (PMID 24824807)
- [cadmium sulfate results in increased abundance of the compound] which results in increased phosphorylation of MAPK3 protein (PMID 36090678)
- diacetyldichlorofluorescein inhibits the reaction [the compound results in increased phosphorylation of MAPK3 protein] (PMID 16959797)
- diphenyleneiodonium inhibits the reaction [the compound results in increased phosphorylation of MAPK3 protein] (PMID 26514923)
- Fulvestrant inhibits the reaction [the compound results in increased phosphorylation of MAPK3 protein] (PMID 17125913, 26006730)
- Levofloxacin inhibits the reaction [the compound results in increased phosphorylation of MAPK3 protein] (PMID 39808652)
- Manganese inhibits the reaction [the compound results in increased phosphorylation of MAPK3 protein] (PMID 17055454)
- Moxifloxacin inhibits the reaction [the compound results in increased phosphorylation of MAPK3 protein] (PMID 39808652)
- RTKI cpd inhibits the reaction [the compound results in increased activity of MAPK3 protein] (PMID 25343777)
- RTKI cpd inhibits the reaction [the compound results in increased phosphorylation of MAPK3 protein] (PMID 26006730, 26514923)
- [SLC39A8 protein polymorphism affects the uptake of the compound] which affects the phosphorylation of MAPK3 protein (PMID 26102734)
- U 0126 inhibits the reaction [[the compound Chloride results in increased abundance of the compound] which results in increased phosphorylation of MAPK3 protein] (PMID 31860779)
- U 0126 inhibits the reaction [the compound results in increased phosphorylation of MAPK3 protein] (PMID 20232314, 20868229)
- 2-(5-benzo(1,3)dioxol-5-yl-2-tert-butyl-3H-imidazol-4-yl)-6-methylpyridine hydrochloride inhibits the reaction [[the compound Chloride results in increased abundance of the compound] which results in increased phosphorylation of MAPK8 protein] (PMID 30804470)
- 4-(5-benzo(1,3)dioxol-5-yl-4-pyridin-2-yl-1H-imidazol-2-yl)benzamide inhibits the reaction [[the compound Chloride results in increased abundance of the compound] which results in increased phosphorylation of MAPK8 protein] (PMID 30804470)
- acetovanillone inhibits the reaction [the compound results in increased phosphorylation of MAPK8 protein] (PMID 26514923)
- Acetylcysteine inhibits the reaction [[the compound Chloride results in increased abundance of the compound] which results in increased phosphorylation of MAPK8 protein] (PMID 34510229)
- Acetylcysteine inhibits the reaction [the compound results in increased phosphorylation of MAPK8 protein] (PMID 26514923)
- [the compound Chloride results in increased abundance of the compound] which results in increased phosphorylation of MAPK8 protein (PMID 28949029, 30804470, 34510229)
- diphenyleneiodonium inhibits the reaction [the compound results in increased phosphorylation of MAPK8 protein] (PMID 26514923)
- fenvalerate inhibits the reaction [[the compound Chloride results in increased abundance of the compound] which results in increased phosphorylation of MAPK8 protein] (PMID 28949029)
- MAPK8 mutant form results in decreased susceptibility to the compound (PMID 10874022)
- RTKI cpd inhibits the reaction [the compound results in increased phosphorylation of MAPK8 protein] (PMID 26514923)
- Selenium inhibits the reaction [the compound results in increased phosphorylation of MAPK8 protein] (PMID 26187450)
- [the compound Chloride results in increased abundance of the compound] which results in increased expression of MAPK8IP2 mRNA (PMID 29741670)
- acetovanillone inhibits the reaction [the compound results in increased phosphorylation of MAPK9 protein] (PMID 26514923)
- Acetylcysteine inhibits the reaction [the compound results in increased phosphorylation of MAPK9 protein] (PMID 26514923)
- diphenyleneiodonium inhibits the reaction [the compound results in increased phosphorylation of MAPK9 protein] (PMID 26514923)
- MAPK9 affects the susceptibility to the compound (PMID 10874022)
- RTKI cpd inhibits the reaction [the compound results in increased phosphorylation of MAPK9 protein] (PMID 26514923)
- Selenium inhibits the reaction [the compound results in increased phosphorylation of MAPK9 protein] (PMID 26187450)
- [the compound Chloride results in increased abundance of the compound] which results in increased expression of MAPRE1 mRNA (PMID 35301059)
- [the compound Chloride results in increased abundance of the compound] which results in increased expression of MAPRE1 protein (PMID 33040242)
- Selenium inhibits the reaction [the compound results in decreased expression of MAPT mRNA] (PMID 34773240)
- [the compound Chloride results in increased abundance of the compound] which results in increased expression of MARCHF2 mRNA (PMID 35301059)
- [the compound Chloride results in increased abundance of the compound] which results in decreased expression of MARCHF8 mRNA (PMID 35301059)
- [the compound Chloride results in increased abundance of the compound] which results in decreased expression of MARF1 mRNA (PMID 35301059)
- [the compound Chloride results in increased abundance of the compound] which results in decreased expression of MARK4 mRNA (PMID 35301059)
- 2-bromopalmitate inhibits the reaction [[the compound Chloride results in increased abundance of the compound] which results in increased palmitoylation of MAT2B protein] (PMID 38195004)
- [the compound Chloride results in increased abundance of the compound] which results in increased palmitoylation of MAT2B protein (PMID 38195004)
- Selenium inhibits the reaction [the compound results in increased expression of MATCAP2 mRNA] (PMID 34773240)
- [the compound Chloride results in increased abundance of the compound] which results in decreased expression of MAVS mRNA (PMID 35301059)
- [the compound Chloride results in increased abundance of the compound] which results in increased expression of MBD3 mRNA (PMID 35301059)
- [the compound Chloride results in increased abundance of the compound] which results in decreased expression of MBD3L3 mRNA (PMID 35301059)
- [the compound Chloride results in increased abundance of the compound] which results in increased expression of MBD4 mRNA (PMID 31390735)
- [the compound Chloride results in increased abundance of the compound] which results in decreased expression of MBD6 mRNA (PMID 35301059)
- [the compound Chloride results in increased abundance of the compound] which results in decreased expression of MBOAT4 mRNA (PMID 35301059)
- [the compound Chloride results in increased abundance of the compound] which results in decreased expression of MC2R mRNA (PMID 35301059)
- [the compound Chloride results in increased abundance of the compound] which results in decreased expression of MCAM mRNA (PMID 29741670)
- [the compound Chloride results in increased abundance of the compound] which results in increased expression of MCAT mRNA (PMID 35301059)
- [the compound Chloride results in increased abundance of the compound] which results in decreased expression of MCHR1 mRNA (PMID 35301059)
- [[the compound Chloride results in increased abundance of the compound] which co-treated with fenvalerate] results in increased expression of MCL1 protein (PMID 28949029)
- [the compound Chloride results in increased abundance of the compound] which results in increased expression of MCL1 mRNA (PMID 35301059)
- [the compound Chloride results in increased abundance of the compound] which results in increased expression of MCM3AP mRNA (PMID 35301059)
- 2-bromopalmitate inhibits the reaction [[the compound Chloride results in increased abundance of the compound] which results in increased palmitoylation of MCM6 protein] (PMID 38195004)
- [the compound Chloride results in increased abundance of the compound] which results in increased palmitoylation of MCM6 protein (PMID 38195004)
- [the compound Chloride results in increased abundance of the compound] which results in decreased expression of MCM8 mRNA (PMID 35301059)
- [the compound Chloride results in increased abundance of the compound] which results in increased expression of MCRIP1 mRNA (PMID 35301059)
- [the compound Chloride results in increased abundance of the compound] which results in decreased expression of MCU mRNA (PMID 35301059)
- [the compound Chloride results in increased abundance of the compound] which results in increased expression of MCUB mRNA (PMID 35301059)
- [sulforaphane co-treated with the compound] results in increased expression of MDM2 mRNA (PMID 31035011)
- [the compound Chloride results in increased abundance of the compound] which results in increased expression of MDN1 mRNA (PMID 35301059)
- [the compound Chloride results in increased abundance of the compound] which results in increased expression of MECOM mRNA (PMID 35301059)
- Fulvestrant inhibits the reaction [the compound results in increased expression of MED1 mRNA] (PMID 31646340)
- [the compound Chloride results in increased abundance of the compound] which results in decreased expression of MED13L mRNA (PMID 35301059)
- [the compound Chloride results in increased abundance of the compound] which results in decreased expression of MED14 mRNA (PMID 35301059)
- [the compound Chloride results in increased abundance of the compound] which results in decreased expression of MED15 mRNA (PMID 35301059)
- [the compound Chloride results in increased abundance of the compound] which results in decreased expression of MED19 mRNA (PMID 35301059)
- 2-bromopalmitate inhibits the reaction [[the compound Chloride results in increased abundance of the compound] which results in increased palmitoylation of MED27 protein] (PMID 38195004)
- [the compound Chloride results in increased abundance of the compound] which results in increased palmitoylation of MED27 protein (PMID 38195004)
- [the compound Chloride results in increased abundance of the compound] which results in decreased expression of MEF2D mRNA (PMID 35301059)
- [the compound Chloride results in increased abundance of the compound] which results in decreased expression of MEIOC mRNA (PMID 35301059)
- [the compound Chloride results in increased abundance of the compound] which results in increased expression of MEIS1 mRNA (PMID 35301059)
- [the compound Chloride results in increased abundance of the compound] which results in increased ubiquitination of MET protein (PMID 33040242)
- [the compound Chloride results in increased abundance of the compound] which results in increased expression of METRN mRNA (PMID 35301059)
- [the compound Chloride results in increased abundance of the compound] which results in increased expression of METRNL mRNA (PMID 35301059)
- [the compound Chloride results in increased abundance of the compound] which results in increased expression of METTL17 mRNA (PMID 35301059)
- [the compound Chloride results in increased abundance of the compound] which results in increased expression of METTL18 mRNA (PMID 35301059)
- [the compound Chloride results in increased abundance of the compound] which results in increased expression of METTL3 mRNA (PMID 35301059)
- [the compound Chloride results in increased abundance of the compound] which results in increased expression of METTL6 mRNA (PMID 35301059)
- [the compound Chloride results in increased abundance of the compound] which results in increased expression of MEX3C mRNA (PMID 35301059)
- [the compound Chloride results in increased abundance of the compound] which results in decreased expression of MFAP3 mRNA (PMID 35301059)
- [the compound Chloride results in increased abundance of the compound] which results in decreased expression of MFAP4 mRNA (PMID 35301059)
- [the compound Chloride results in increased abundance of the compound] which results in decreased expression of MFGE8 mRNA (PMID 35301059)
- [the compound Chloride results in increased abundance of the compound] which results in increased expression of MFN1 mRNA (PMID 35301059)
- [the compound Chloride results in increased abundance of the compound] which results in increased expression of MFN2 mRNA (PMID 35301059)
- [the compound Chloride results in increased abundance of the compound] which results in increased expression of MFSD12 mRNA (PMID 35301059)
- [the compound Chloride results in increased abundance of the compound] which results in increased expression of MGAT1 mRNA (PMID 35301059)
- [the compound Chloride results in increased abundance of the compound] which results in increased expression of MGAT2 mRNA (PMID 35301059)
- [the compound Chloride results in increased abundance of the compound] which results in increased expression of MGAT4B mRNA (PMID 35301059)
- [the compound Chloride results in increased abundance of the compound] which results in decreased expression of MGAT4C mRNA (PMID 35301059)
- [the compound Chloride results in increased abundance of the compound] which results in increased expression of MGAT5 mRNA (PMID 35301059)
- [Decitabine co-treated with Butyric Acid] inhibits the reaction [the compound results in decreased expression of MGMT mRNA] (PMID 27186882)
- [the compound Chloride results in increased abundance of the compound] which results in decreased expression of MGP mRNA (PMID 29741670)
- [the compound Chloride results in increased abundance of the compound] which results in decreased expression of MGRN1 mRNA (PMID 35301059)
- 2-bromopalmitate inhibits the reaction [[the compound Chloride results in increased abundance of the compound] which results in increased palmitoylation of MGST1 protein] (PMID 38195004)
- [the compound Chloride results in increased abundance of the compound] which results in decreased expression of MGST1 mRNA (PMID 35301059)
- [the compound Chloride results in increased abundance of the compound] which results in increased expression of MGST1 mRNA (PMID 29741670)
- [the compound Chloride results in increased abundance of the compound] which results in increased palmitoylation of MGST1 protein (PMID 38195004)
- [the compound Chloride results in increased abundance of the compound] which results in increased expression of MIB1 mRNA (PMID 35301059)
- [the compound Chloride results in increased abundance of the compound] which results in increased expression of MICU3 mRNA (PMID 35301059)
- [the compound Chloride results in increased abundance of the compound] which results in increased expression of MIEF1 mRNA (PMID 35301059)
- 2-bromopalmitate inhibits the reaction [[the compound Chloride results in increased abundance of the compound] which results in increased palmitoylation of MIF protein] (PMID 38195004)
- [the compound Chloride results in increased abundance of the compound] which results in increased palmitoylation of MIF protein (PMID 38195004)
- [the compound Chloride results in increased abundance of the compound] which results in decreased expression of MIF4GD mRNA (PMID 35301059)
- [the compound Chloride results in increased abundance of the compound] which results in increased expression of MIGA1 mRNA (PMID 35301059)
- [the compound Chloride results in increased abundance of the compound] which results in decreased expression of MILR1 mRNA (PMID 35301059)
- [the compound Chloride results in increased abundance of the compound] which results in increased expression of MINDY3 mRNA (PMID 35301059)
- [Air Pollutants, Occupational results in increased abundance of the compound] which results in increased expression of MIR125A mRNA (PMID 27506416)
- MIR16-2 mRNA affects the susceptibility to [the compound Chloride results in increased abundance of the compound] (PMID 33652105)
- MIR181A2 inhibits the reaction [the compound results in increased expression of NFATC2 mRNA] (PMID 31463135)
- MIR181A2 inhibits the reaction [the compound results in increased expression of PPP3R1 mRNA] (PMID 31463135)
- MIR181A2 inhibits the reaction [the compound results in increased expression of PPP4R2 mRNA] (PMID 31463135)
- MIR181A2 inhibits the reaction [the compound results in increased expression of SQSTM1 mRNA] (PMID 31463135)
- MIR181A2 inhibits the reaction [the compound results in increased expression of TLR4 mRNA] (PMID 31463135)
- MIR181A2 promotes the reaction [the compound results in increased expression of PPP3CA mRNA] (PMID 31463135)
- [Air Pollutants, Occupational results in increased abundance of the compound] which results in increased expression of MIR200C mRNA (PMID 27506416)
- [Air Pollutants, Occupational results in increased abundance of the compound] which results in increased expression of MIR302B mRNA (PMID 27506416)
- MIR363 mRNA promotes the reaction [the compound results in decreased expression of PIK3CA mRNA] (PMID 33857584)

Compound: Cadmium (MeSH D002104)
